Translation of Replicase and Assembly of the Replication Transcription Complex

Organism: Homo sapiens
Source: Reactome R-HSA-9679504

After entry and uncoating, the SARS-CoV-1 genomic RNA serves as a transcript to allow cap dependent translation of ORF1a to produce polyprotein pp1a. A slippery sequence and an RNA pseudoknot near the end of ORF1a enable 25 - 30% of the ribosomes to undergo -1 frameshifting, to continue translation of ORF1b to produce a longer polyprotein pp1ab. The autoproteolytic cleavage of pp1a and pp1ab generates 15-16 nonstructural proteins (nsps) with various functions. The RNA dependent RNA polymerase (RdRP) activity is encoded in nsp12, and papain like protease (PLPro) and main protease (Mpro) activities are encoded in nsp3 and nsp5, respectively. nsp3, 4, and 6 induce rearrangement of the cellular membrane to form double membrane vesicles (DMVs) where the coronavirus replication transcription complex (RTC) is assembled and anchored.
Programmed ribosomal frameshifting (PRF) may be regulated by viral or host factors in addition to viral RNA secondary structures. For example, PRF in the related arterivirus porcine reproductive and respiratory syndrome virus (PRRSV) is transactivated by the viral protein nsp1, which interacts with the PRF signal via a putative RNA binding motif. A host RNA-binding protein called annexin A2 (ANXA2) binds the pseudoknot structure in the IBV genome. Host factors in the early secretory pathway appear to be involved in DMV formation and RTC assembly: Golgi specific brefeldin A resistance guanine nucleotide exchange factor 1 (GBF1) and its effector ADP ribosylation factor 1 (ARF1) are both required for normal DMV formation and efficient RNA replication of mouse hepatitis virus (MHV), a prototypic betacoronavirus that infects mice (Fung & Liu 2019).
Evidence (PubMed): 31226023

Parent pathway: SARS-CoV-1 Infection
Child pathways:
- Maturation of replicase proteins (followed by: Assembly of the SARS-CoV-1 Replication-Transcription Complex (RTC))
- Assembly of the SARS-CoV-1 Replication-Transcription Complex (RTC)

Steps, following the curated links (steps without a link are placed after those that make their inputs):

Reaction 1: mRNA1 is translated to pp1ab
Inputs: cap-1, polyadenylated SARS coronavirus genomic RNA (plus strand) (NC_004718.3)
Outputs: pp1ab (rep)(1-7073)
Location: cytosol
In about 15% of translation attempts of the genomic viral mRNA1 in the host cell cytosol, a -1 frameshift happens after the nsp10 gene that leads to translation of the full 7,033 aa pp1ab polyprotein (Baranov et al, 2005).
Where:
  cap-1, polyadenylated SARS coronavirus genomic RNA (plus strand) (NC_004718.3): with 5'-end (N7-methyl 5'-triphospho-guanosine)-(2'-O-methyl-adenosine)(2−) residue at 1, Poly(A) at 29751
Evidence (PubMed): 15680415
Leads to: Maturation of replicase proteins
Leads on, in another pathway, to: 3CLp cleaves pp1ab (in Maturation of replicase proteins)

Reaction 2: mRNA1 is translated to pp1a
Inputs: cap-1, polyadenylated SARS coronavirus genomic RNA (plus strand) (NC_004718.3)
Outputs: pp1a
Location: cytosol
In most translation attempts the genomic viral mRNA1 in the cytosol is translated to a shortened polyprotein, pp1a (4,382 aa), that does not contain genome replication enzymes (Baranov et al, 2005).
Evidence (PubMed): 15680415
Leads to: Maturation of replicase proteins
Leads on, in another pathway, to: pp1a forms a dimer (in Maturation of replicase proteins)

Reaction 3: 8b binds MAP1LC3B
Inputs: 8b + MAP1LC3B
Outputs: 8b:MAP1LC3B
Location: cytosol
It is known that non-structural proteins (nsp) in SARS-CoV viruses induce the formation of ER-bound double membrane vesicles (DMV) in host cells post infection. These DMVs are decorated with microtubule-associated proteins 1A/1B light chain 3B (MAP1LC3B) proteins that are involved in autophagosome formation. However, there is no evidence that DMVs are recruited to the autophagy machinery. Studies show that in some cells sars8b (8b) colocalizes with MAP1LC3B. However, little is known about underlying molecular mechanisms (Shi C S. et al 2019).
Where:
  8b:MAP1LC3B = complex of 8b, MAP1LC3B
Evidence (PubMed): 31231549
Leads to: step 5

Reaction 4: nsp8 binds MAP1LC3B
Inputs: MAP1LC3B + Non-structural protein 8
Outputs: nsp8:MAP1LC3B
Location: cytosol
The replicase polyprotein 1a of the human severe acute respiratory syndrome coronavirus (SARS-CoV) is post-translationally cleaved by virally encoded proteases to generate non-structural proteins (nsps). Viral nsps induce the formation of ER-bound double membrane vesicles (DMV) in host cells post infection. These DMVs are decorated with microtubule-associated proteins 1A/1B light chain 3B (MAP1LC3B) proteins that are involved in autophagosome formation. However, there is no evidence that DMVs are recruited to the autophagy machinery. Immunofluorescence studies show that nsp8 colocalizes with MAP1LC3B suggesting a binding event (Prentice E. et al 2004).
Where:
  Non-structural protein 8 = any of nsp8 (1a), nsp8 (rep)
  nsp8:MAP1LC3B = complex of MAP1LC3B, Non-structural protein 8
Evidence (PubMed): 15331731
Leads to: step 5

Reaction 5: Enhanced autophagosome formation
Inputs: MAP1LC3B [cytosol]
Outputs: MAP1LC3B [autophagosome membrane]
Activated by: UVRAG complex [cytosol] | 8b [cytosol] | ESCRT-III [cytosol] | 9b [cytosol] | pp1a-nsp6-11 [cytosol]
The replicase polyprotein 1a of the human severe acute respiratory syndrome coronavirus (SARS-CoV) is post-translationally cleaved by virally encoded proteases to generate non-structural proteins (nsps). Viral nsps induce the formation of ER-bound double membrane vesicles (DMV) in host cells post infection. These DMVs are decorated with microtubule-associated proteins 1A/1B light chain 3B (MAP1LC3B) proteins that are involved in autophagosome formation. However, there is no evidence that DMVs are recruited to the autophagy machinery. Immunofluorescence studies show that nsp6 (Cottam E M. et al 2011) and nsp8 (Prentice E. et al 2004) colocalizes with MAP1LC3B suggesting a binding event. In some cell types, expression of sars9b (9b) triggers the formation of autophagosomes and underlying molecular mechanisms are unclear (Shi C S. et al 2014). Studies also show that sars8b (8b) can trigger cellular stress, which results in a calcineurin dependent Transcription Factor EB (TFEB) activation and its target genes. This leads to an increase in autophagic flux (Shi C S. et al 2019).
The replicase polyprotein 1a of the human severe acute respiratory syndrome coronavirus (SARS-CoV) is post-translationally cleaved by virally encoded proteases to generate non-structural proteins (nsps). Viral nsps induce the formation of ER-bound double membrane vesicles (DMV) in host cells post infection. These DMVs are decorated with Microtubule-associated proteins 1A/1B light chain 3B (MAP1LC3B) proteins that are involved in autophagosome formation. However, there is no evidence that DMVs are recruited to the autophagy machinery. Studies show that nsp6 localize in the endoplasmic reticulum and induces the translocation of MAP1LC3B to the autophagosomes (Cottam E M. et al 2011).
It is known that non-structural proteins (nsp) in SARS-CoV viruses induce the formation of ER-bound double membrane vesicles (DMV) in host cells post infection. These DMVs are decorated with Microtubule-associated proteins 1A/1B light chain 3B (MAP1LC3B) proteins that are involved in autophagosome formation. However, there is no evidence that DMVs are recruited to the autophagy machinery. Studies show that sars8b (8b) can trigger cellular stress, which results in a calcineurin dependent Transcription Factor EB (TFEB) activation and its target genes. This leads to an increase in autophagic flux (Shi C S. et al 2019).
It is known that non-structural proteins (nsp) in SARS-CoV viruses induce the formation of ER-bound double membrane vesicles (DMV) in host cells post infection. These DMVs are decorated with Microtubule-associated proteins 1A/1B light chain 3B (MAP1LC3B) proteins that are involved in autophagosome formation. However, there is no evidence that DMVs are recruited to the autophagy machinery. In some cell types, expression of sars9b (9b) triggers the formation of autophagosomes and underlying molecular mechanisms are unclear (Shi C S. et al 2014).
Where:
  UVRAG complex = complex of PIK3C3, BECN1, PIK3R4, UVRAG
  ESCRT-III = complex of CHMP4, CHMP7, CHMP2, CHMP3, CHMP6
  CHMP4 = any of CHMP4A, CHMP4B, CHMP4C
  CHMP2 = any of CHMP2A, CHMP2B
Evidence (PubMed): 31231549, 15331731, 25135833, 21799305
Follows, from another pathway: ATG16L1 complex transfers LC3 from ATG3 to PE (in Macroautophagy); LC3 binds the autophagosome membrane Atg5-Atg12 complex (in PINK1-PRKN Mediated Mitophagy); LC3 binds the autophagosome membrane Atg5-Atg12 complex (in Receptor Mediated Mitophagy)

Reaction 6: Nsp3, nsp4, and nsp6 produce replicative organelles
Inputs: Non-structural protein 6 [endoplasmic reticulum membrane] + N-glycan nsp3 [endoplasmic reticulum membrane] + N-glycan nsp4 [endoplasmic reticulum membrane]
Outputs: nsp3:nsp4 [double membrane vesicle viral factory outer membrane] + nsp6 [double membrane vesicle viral factory outer membrane]
nsp3 and nsp4 alone caused considerable ER membrane deformation, producing a perinuclear double-walled maze-like body (MLB), and the nsp3–nsp4 interaction was shown to be absolutely necessary for such membrane rearrangement. Further necessary factors are nsp6 and unidentified host factors (Angelini et al 2013, Sakai et al 2017). nsp6 by itself can form Atg5 and LC3II-positive vesicles classically observed in autophagy (Cottam et al, 2014). However, in mouse hepatitis virus (MHV) infections, EDEM1 and OS9 of the ER-associated degradation system have been shown to be necessary co-factors (Reggiori et al, 2010).
Where:
  Non-structural protein 6 = any of nsp6 (1a), nsp6 (rep)
  N-glycan nsp3 = any of PL-PRO (1a) {N-glycosylated residue}, PL-PRO (rep) {N-glycosylated residue}
  N-glycan nsp4 = any of 1a (2741-3240) {N-glycosylated residue at 2871}, N-glycan pp1ab-nsp4 (rep)(2741-3240) {N-glycosylated residue at 2871}
  nsp3:nsp4 = complex of nsp3, nsp4
  nsp3 = any of PL-PRO (1a) {N-glycosylated residue}, PL-PRO (rep) {N-glycosylated residue}
  nsp4 = any of pp1a-nsp4, pp1ab-nsp4 (rep)(2741-3240) {N-glycosylated residue at 2871}
  pp1a-nsp4: with N-glycosylated residue at 2871
  nsp6 = any of nsp6 (1a), nsp6 (rep)
Evidence (PubMed): 28738245, 24991833, 20542253, 23943763
Follows, from another pathway: nsp3 is glycosylated (in Maturation of replicase proteins); nsp4 is glycosylated (in Maturation of replicase proteins)
Leads on, in another pathway, to: Nsp3:nsp4 binds to nsp6 (in Assembly of the SARS-CoV-1 Replication-Transcription Complex (RTC))

Participating genes (sub-pathways included) (13): BECN1, CHMP2A, CHMP2B, CHMP3, CHMP4A, CHMP4B, CHMP4C, CHMP6, CHMP7, MAP1LC3B, PIK3C3, PIK3R4, UVRAG
Severe acute respiratory syndrome-related coronavirus genes: 1a, 8b, 9b, NC_004718.3, rep